Mrpl37 (MGI:MGI:1926268)
Organism: Mus musculus
Type: Gene Ontology causal activity model

Other statements:
- Mrpl37 (located in mitochondrial ribosome) [PMID 10600119]
- Mrpl37 (located in mitochondrion) [PMID 18614015]